Curated chemical-gene interactions, Comparative Toxicogenomics Database
Organism: Rattus norvegicus

The compound binds to protein:
- Adrb1, Adrb2 (PMID 11483288)

Compound: N-(4-(2-hydroxy-3-(2-methoxy-1-oxyethylaminobenzene)propoxy))benzaldehyde (MeSH C435583)
